# Ctdsp1
Organism: Mus musculus
Protein name: Carboxy-terminal domain RNA polymerase II polypeptide A small phosphatase 1

Receptors in cell-cell communication lists:
1. Gipr (Gastric inhibitory polypeptide receptor): listed by Cain 2020, Yuzwa 2016
2. Dpp4 (Dipeptidyl peptidase 4): listed by Cain 2020
3. Insr (Insulin receptor): listed by Cain 2020